Organism: Mus musculus
Source: PhosphoSitePlus regulatory sites

Modified sites with a known effect (2):
- S189 phosphorylation: LLGVDLGsMDEEEEA | function: intracellular localization | PMID 14754904
- T198 phosphorylation: DEEEEAAtPPPPPPP | function: intracellular localization | PMID 14754904

Protein: Stip1 (stress-induced phosphoprotein 1)
Protein type: Chaperone
UniProt: Q60864
